MetaCyc pathway: baumannoferrin biosynthesis

11 reactions in ModelSEED biochemistry, ordered through shared intermediates.

1. rxn04786 | L-2,4-diaminobutyrate:2-oxoglutarate 4-aminotransferase | L-Glutamate + L-Aspartate4-semialdehyde <=> 2-Oxoglutarate + L-2,4-Diaminobutyrate | EC 2.6.1.-, 2.6.1.76
2. rxn07465 | L-2,4-diaminobutanoate carboxy-lyase | H+ + L-2,4-Diaminobutyrate => CO2 + 1,3-Propanediamine | EC 4.1.1.86
3. rxn24203 | RXN-682.c | NADPH + O2 + 1,3-Propanediamine => H2O + NADP + N4-hydroxy-1-aminopropane | EC 1.14.13.M65
4. rxn43846 | unnamed reaction | (2E)-Decenoyl-CoA + N4-hydroxy-1-aminopropane <=> CoA + N3-dec-2-enoyl-N3-hydroxy-1,3-diaminopropane
5. rxn47068 | unnamed reaction | ATP + Citrate + N3-dec-2-enoyl-N3-hydroxy-1,3-diaminopropane <=> PPi + AMP + H+ + N1-citryl-N3-dec-2-enoyl-N3-hydroxy-1,3-diaminopropane | dG'0 -7.5 +/- 0.7 kcal/mol (eQuilibrator)
6. rxn41590 | unnamed reaction | ATP + L-2,4-Diaminobutyrate + N1-citryl-N3-dec-2-enoyl-N3-hydroxy-1,3-diaminopropane <=> PPi + AMP + H+ + N5-2,4-diaminobutanoate-N1-citryl-N3-dec-2-enoyl-N3-hydroxy-1,3-diaminopropane | dG'0 -7.7 +/- 0.5 kcal/mol (eQuilibrator)
7. rxn44367 | unnamed reaction | ATP + 2-Oxoglutarate + N5-2,4-diaminobutanoate-N1-citryl-N3-dec-2-enoyl-N3-hydroxy-1,3-diaminopropane <=> PPi + AMP + H+ + baumannoferrin A
8. rxn42563 | unnamed reaction | ATP + L-2,4-Diaminobutyrate + N1-citryl-N3-decanoyl-N3-hydroxy-1,3-diaminopropane <=> PPi + AMP + H+ + N5-2,4-diaminobutanoate-N1-citryl-N3-decanoyl-N3-hydroxy-1,3-diaminopropane | dG'0 -7.7 +/- 0.5 kcal/mol (eQuilibrator)
9. rxn45053 | unnamed reaction | ATP + 2-Oxoglutarate + N5-2,4-diaminobutanoate-N1-citryl-N3-decanoyl-N3-hydroxy-1,3-diaminopropane <=> PPi + AMP + H+ + baumannoferrin B
10. rxn45326 | unnamed reaction | Decanoyl-CoA + N4-hydroxy-1-aminopropane <=> CoA + N3-decanoyl-N3-hydroxy-1,3-diaminopropane
11. rxn48383 | unnamed reaction | ATP + Citrate + N3-decanoyl-N3-hydroxy-1,3-diaminopropane <=> PPi + AMP + H+ + N1-citryl-N3-decanoyl-N3-hydroxy-1,3-diaminopropane | dG'0 -7.5 +/- 0.7 kcal/mol (eQuilibrator)

Classes: Siderophore Biosynthesis; Secondary Metabolite Biosynthesis